Pathway figure: Apoptosis Deregulation and the Development of Cancer Multi-Drug Resistance
Paper: Apoptosis Deregulation and the Development of Cancer Multi-Drug Resistance. Christiana M. Neophytou, et al. Cancers (Basel). 2021 Sep;13(17):4363. PMC8430856, F1
Automatic matches of the figure's words to Homo sapiens gene names (unchecked): TRADD, BID, BAX

Caption: The extrinsic and intrinsic pathways of apoptosis. The activation of the extrinsic pathway involves binding of an external ligand to a transmembrane Death Receptor which then induces its conformation as a homotrimer. In the internal part of the receptor, the exposed Death Domain (DD) recruit adaptor proteins such as TRADD. Through its Death Effector Domain (DED), TRADD can then recruit pro-Caspase-8 which is activated through self-proteolysis. Subsequently the death ligand, receptor, TRADD molecule and caspase-8 form the DISC complex. Active caspase-8 can cleave downstream effector caspases 3, 6 and 7 which degrade nuclear lamins and other cellular components. Caspase-8 connects the extrinsic pathway with intrinsic or mitochondrial apoptotic signaling, though the cleavage of Bid to truncated Bid (t-Bid). Bid, a member of the Bcl-2 family, facilitates the opening of mitochondrial pores in a process called MOMP by inducing the polymerization of Bax on the outer mitochondrial membrane. MOMP is also induced by internal signals, such as extensive DNA damage. Cytochrome-c (cyt-c) is released from mitochondria and along with Apaf-1 and pro-caspase-9 form the apoptosome heptamer structure. Following proteolysis, caspase-9 cleaves and activates effector caspases, further amplifying the apoptotic process. Apoptotic Protease Activating Factor 1 (APAF-1); Mitochondrial Outer Membrane Permeabilization (MOMP); TNFR1-Associated Death Domain protein, (TRADD).
